Organism: Mus musculus
Source: miRTarBase
Content: experimentally tested microRNA to target interactions; genes are those of the organism named

Repressed targets with strong evidence (1):
- Esrrg (estrogen-related receptor gamma): Luciferase reporter assay; PMID 23589079

microRNA: hsa-miR-205-5p
